Type: synthetic organic

Targets:
F-box protein 22 [FBXO22] (binding; human; PROTAC; PMID 42367045)
nuclear receptor binding SET domain protein 2 [NSD2] (binding; human; PROTAC degrader; PMID 42367045)

Ligand: T9 PROTAC